A KEGG ortholog group

## Functional classification
  KEGG Orthology (KO) > Brite Hierarchies > Protein families: genetic information processing > Transcription factors
  Transcription factors > Prokaryotic type > Other transcription factors > Others

This ortholog is WhiB family transcriptional regulator, redox-sensing transcriptional regulator.
KEGG ortholog K18956
Symbol: whiB5

## Genes in model organisms
  Mycobacterium tuberculosis H37Rv: whiB5

## References
  Larsson C et al. Gene expression of Mycobacterium tuberculosis putative transcription factors whiB1-7 in redox environments. PLoS One 7:e37516 (2012) PMID:22829866
